Reaction: Reduced acceptor + adenosine 5'-phosphosulfate = sulfite + AMP + Acceptor
Not balanced or not checked.

The same reaction in each source database:
- KEGG: Sulfite + Acceptor + AMP <=> Adenylyl sulfate + Reduced acceptor

Names: AMP,sulfite:acceptor oxidoreductase (adenosine-5'-phosphosulfate-forming); adenylyl-sulfate reductase
EC numbers: 1.8.99.2 (adenylyl-sulfate reductase)
Source identifiers: KEGG R00860
MetaNetX MNXR106720
